MNXR120211: reaction in the MetaNetX namespace

Reaction: fumiquinazoline F + NAD(P)H + O2 = NAD(P) + fumiquinazoline F-indoline-3'-ol + H2O
Not balanced or not checked.
Compounds:
- fumiquinazoline F (MNXM1100870; chebi:64550), C21H18N4O2, charge 0, SMILES C[C@@H]1NC(=O)[C@@H](CC2=CNC3=CC=CC=C23)N2C(=O)C3=CC=CC=C3N=C12
- NAD(P)H (MNXM162231; metacycM:NADH-P-OR-NOP), C21H26N7O14P2*, charge -2, SMILES [*]O[C@@H]1[C@H](O)[C@@H](COP(=O)([O-])OP(=O)([O-])OC[C@H]2O[C@@H](N3C=CCC(C(N)=O)=C3)[C@H](O)[C@@H]2O)O[C@H]1N1C=NC2=C1N=CN=C2N
- O2 (MNXM735438; chebi:15379), O2, charge 0, SMILES O=O
- NAD(P) (MNXM137; metacycM:NAD-P-OR-NOP), C21H25N7O14P2*, charge -1, SMILES [*]O[C@@H]1[C@H](O)[C@@H](COP(=O)([O-])OP(=O)([O-])OC[C@H]2O[C@@H]([N+]3=CC=CC(C(N)=O)=C3)[C@H](O)[C@@H]2O)O[C@H]1N1C=NC2=C(N)N=CN=C21
- fumiquinazoline F-indoline-3'-ol (MNXM148242; metacycM:CPD-17881), C21H19N4O3, charge 1, SMILES C[C@@H]1NC(=O)[C@@H](C[C@@]2(O)C=[NH+]C3=CC=CC=C32)N2C(=O)C3=CC=CC=C3N=C12
- H2O (WATER; mnx:WATER), H2O, charge 0, SMILES [H]O[H]
EC numbers: 1.14.13

The same reaction in each source database:
- MetaCyc RXN-16583: fumiquinazoline F + NAD(P)H + 2 H+ + dioxygen => fumiquinazoline F-indoline-3'-ol + NAD(P)+ + H2O
- ModelSEED rxn43904: O2 + H+ + NADH-P-OR-NOP + FQF = H2O + NAD-P-OR-NOP + fumiquinazoline F-indoline-3'-ol
